Reaction: (1R,2S,4R)-neodihydrocarveol + NADP(+) = decanal + NADPH
Not balanced or not checked.

The same reaction in each source database:
- ModelSEED: NADP + 3 H+ + (1R,2S,4R)-Neo-dihydrocarveol = NADPH + Decanal

Names: alcohol dehydrogenase [NAD(P)+]; ALCOHOL-DEHYDROGENASE-NADP+-RXN.c.metaexp.CPD-10030_CPD-8490_NADP_NADPH; alcohol dehydrogenase [NAD(P)]; alcohol:NAD(P)+ oxidoreductase; aldehyde reductase (NADPH/NADH); retinal reductase; alcohol dehydrogenase [NAD(P)(+)]
EC numbers: 1.1.1.71 (alcohol dehydrogenase [NAD(P)(+)])
Source identifiers: ModelSEED rxn35788
MetaNetX MNXR181124
